Curated chemical-gene interactions, Comparative Toxicogenomics Database
Organism: Homo sapiens

The compound results in increased expression of mRNA:
- CYP2B6, CYP2C9, CYP3A4, GSTA1, GSTA2, SLCO1B1, UGT1A1 (PMID 15382119)

The compound affects the expression of:
- CYP2B6, UGT1A1 (PMID 15849716)

The compound results in increased activity of protein:
- NR1I3 (PMID 15849716)

The compound affects the expression of mRNA:
- UGT1A1 (PMID 15849716)

Interactions in context:
- IL1B protein inhibits the reaction [the compound results in increased expression of CYP2B6 mRNA] (PMID 15382119)
- IL1B protein inhibits the reaction [the compound results in increased expression of CYP2C9 mRNA] (PMID 15382119)
- IL1B protein inhibits the reaction [the compound results in increased expression of CYP3A4 mRNA] (PMID 15382119)
- IL1B protein inhibits the reaction [the compound results in increased expression of GSTA1 mRNA] (PMID 15382119)
- IL1B protein inhibits the reaction [the compound results in increased expression of GSTA2 mRNA] (PMID 15382119)
- IL1B protein inhibits the reaction [the compound results in increased expression of SLCO1B1 mRNA] (PMID 15382119)
- IL1B protein inhibits the reaction [the compound results in increased expression of UGT1A1 mRNA] (PMID 15382119)

Compound: phenobarbital quinidine (MeSH C033457)
